A compound

Properties:
  Formula: C36H42N2O23
  Exact mass: 870.2178
  Mol weight: 870.72

Classification:
  Phytochemical compounds > Amino acid related compounds > Betalains > Betacyanins

Name of this compound: Iresinin I
KEGG compound C08550

Cross-references:
  CAS: 78413-55-5
  PubChem: 10743
  ChEBI: 5961
  KNApSAcK: C00001592
  J-GLOBAL: J1.529.024B
